Reaction: 2-oxoglutarate + O2 + alpha-Kdo-(2->4)-alpha-Kdo-(2->6)-lipid A form C (P. putida) = CO2 + succinate + alpha-Kdo-(2->4)-alpha-Kdo-(2->6)-lipid A form A (P. putida)
Mass and charge balanced.
Compounds:
- 2-oxoglutarate (MNXM1368744; chebi:16810), C5H4O5, charge -2, SMILES O=C([O-])CCC(=O)C(=O)[O-]
- O2 (MNXM735438; chebi:15379), O2, charge 0, SMILES O=O
- alpha-Kdo-(2->4)-alpha-Kdo-(2->6)-lipid A form C (P. putida) (MNXM819508; metacycM:CPD-22411), C96H168N2O39P2, charge -6, SMILES CCCCCCCCCCCC(=O)O[C@H](CCCCCCCCC)CC(=O)N[C@H]1[C@H](OC[C@H]2O[C@H](OP(=O)([O-])[O-])[C@H](NC(=O)C[C@@H](CCCCCCCCC)OC(=O)CCCCCCCCCCC)[C@@H](OC(=O)C[C@H](O)CCCCCCC)[C@@H]2O)O[C@H](CO[C@]2(C(=O)[O-])C[C@@H](O[C@]3(C(=O)[O-])C[C@@H](O)[C@@H](O)[C@@H]([C@H](O)CO)O3)[C@@H](O)[C@@H]([C@H](O)CO)O2)[C@@H](OP(=O)([O-])[O-])[C@@H]1OC(=O)C[C@H](O)CCCCCCC
- CO2 (MNXM13; chebi:16526), CO2, charge 0, SMILES O=C=O
- succinate (MNXM25; chebi:30031), C4H4O4, charge -2, SMILES O=C([O-])CCC(=O)[O-]
- alpha-Kdo-(2->4)-alpha-Kdo-(2->6)-lipid A form A (P. putida) (MNXM819510; metacycM:CPD-22413), C96H168N2O40P2, charge -6, SMILES CCCCCCCCCCCC(=O)O[C@H](CCCCCCCCC)CC(=O)N[C@H]1[C@H](OC[C@H]2O[C@H](OP(=O)([O-])[O-])[C@H](NC(=O)C[C@@H](CCCCCCCCC)OC(=O)[C@@H](O)CCCCCCCCCC)[C@@H](OC(=O)C[C@H](O)CCCCCCC)[C@@H]2O)O[C@H](CO[C@]2(C(=O)[O-])C[C@@H](O[C@]3(C(=O)[O-])C[C@@H](O)[C@@H](O)[C@@H]([C@H](O)CO)O3)[C@@H](O)[C@@H]([C@H](O)CO)O2)[C@@H](OP(=O)([O-])[O-])[C@@H]1OC(=O)C[C@H](O)CCCCCCC

The same reaction in each source database:
- MetaCyc: alpha-Kdo-(2->4)-alpha-Kdo-(2->6)-lipid A form C (P. putida) + 2-oxoglutarate + dioxygen => alpha-Kdo-(2->4)-alpha-Kdo-(2->6)-lipid A form A (P. putida) + succinate + CO2

Names: LpxO
EC numbers: 1.14.11
Source identifiers: MetaCyc RXN-20795
MetaNetX MNXR165093
